Organism: Homo sapiens
Source: HPA subcellular, main location

Members (17):
- ANKLE2, ASGR2, C22orf15, CD3E, CMYA5, CNPY3, CYB5D2, EPHB1, GRAMD1B, IRAG2, LAMC1, PKD2, PODXL, SEC16B, STX18, THBS1, TOR2A

Category: Endoplasmic reticulum;Plasma membrane